Caption: Schematic representation of the Pseudomonas aeruginosa fosfomycin resistome. Fosfomycin (FOF) enters the cell through GlpT transporter (Winkler, ) and, once inside the cell, fosfomycin could be inactivated by FosA. A reduced expression of fosA increases the intracellular amount of active fosfomycin. Active fosfomycin blocks the de novo peptidoglycan synthesis by the inhibition of MurA (Kahan et al., ). In this situation, the synthesis of the peptidoglycan may be maintained by the peptidoglycan‐recycling pathway, whose loss‐of‐function leads to hyper‐susceptibility to fosfomycin (Borisova et al., ). Data shown in this work propose that a reduced expression of both, genes belonging to the peptidoglycan‐recycling pathway and fosA, is at the molecular basis of collateral sensitivity to fosfomycin observed in different antibiotic‐resistant mutants.
Paper: Convergent phenotypic evolution towards fosfomycin collateral sensitivity of Pseudomonas aeruginosa antibiotic‐resistant mutants. Pablo Laborda, et al. Microb Biotechnol. 2022 Feb;15(2):613-629. PMC8867969, F1
Pathway figure: Convergent phenotypic evolution towards fosfomycin collateral sensitivity of Pseudomonas aeruginosa antibiotic‐resistant mutants
